Citric Acid
Sus scrofa, Comparative Toxicogenomics Database, MeSH D019343

Effects on cell and tissue processes:
- [deoxynivalenol affects tricarboxylic acid cycle] which results in increased abundance of Citric Acid, in Intestinal Mucosa, Cell Line (PMID 35307453)
- [deoxynivalenol affects tricarboxylic acid metabolic process] which affects the abundance of Citric Acid, in Jejunum, Enterocytes, Cell Line (PMID 37257635)
